# Anhydrolycorinone
KEGG compound C12250

## Properties
  Formula: C16H11NO3
  Exact mass: 265.0739
  Mol weight: 265.26

## Cross-references
  PubChem: 14395
  KNApSAcK: C00024363
  NIKKAJI: J33.882F
